S-adenosyl-L-methionine biosynthesis in Neisseria meningitidis serogroup C / serotype 2a (strain ATCC 700532 / DSM 15464 / FAM18)

Class: Amino-acid biosynthesis

Sub-pathway: S-adenosyl-L-methionine from L-methionine
Step 1 of 1: S-adenosylmethionine synthase, gene metK (NMC0422), UniProt A1KS98, EC 2.5.1.6
  L-methionine + ATP + H2O = S-adenosyl-L-methionine + phosphate + diphosphate [RHEA:21080]
  Cofactors: Mg(2+), K(+)
  Location: Cytoplasm
  Evidence for the pathway: by sequence model
